Reaction: (S)-2-amino-6-oxohexanoate + NH4(+) + phosphate = 5-Phosphonooxy-L-lysine + H2O
Not balanced or not checked.

The same reaction in each source database:
- BiGG: Ammonium + Phosphate + L 2 Aminoadipate 6 semialdehyde C6H11NO3 = H2O H2O + 5-Phosphonooxy-L-lysine

Names: 5-phosphonooxy-L-lysine phosphate-lyase; 5-phosphooxy-L-lysine phospho-lyase
EC numbers: 4; 4.2.3.134 (5-phosphooxy-L-lysine phospho-lyase)
Source identifiers: BiGG AGXT2L2
MetaNetX MNXR151226
